ANKS1A (Homo sapiens): relations recorded in Comparative Toxicogenomics Database
Gene-to-gene relations here were derived automatically, often by joining two papers through a shared chemical. They need not mean that one gene acts on the other.

ANKS1A has its expression controlled by FGF2 [PMID 37664457]; INS [PMID 28628672].
ANKS1A has its state changed by ABCC1 [PMID 12018890, 23052202, 26598702]; AQP7 [PMID 11972053, 32406909]; AQP9 [PMID 11972053, 15336539, 16968895, 19100828, 19341753, 23563754 and 3 more]; AS3MT [PMID 28537708, 32406909]; CSF3 [PMID 22940758, 26598702]; CTSL [PMID 23968587, 32406909]; GSTO1 [PMID 16930657, 32406909]; OGA; PNP [PMID 12928150, 19248796, 32406909]; SLC2A1 [PMID 17064664, 26598702]; SLCO1B1 [PMID 16479312, 32406909].
ANKS1A is affected by 17beta-estradiol [PMID 31614463]; 2-methylcholine [PMID 21179406]; 3-isobutyl-1-methyl-7H-xanthine [PMID 28628672]; 4,4'-sulfonyldiphenol [PMID 28628672]; Arsenic Trioxide [PMID 26598702]; CGP 52608 [PMID 28238834]; FR900359 [PMID 37730182]; arsenite(3-) [PMID 32406909]; benzo[a]pyrene [PMID 20064835, 20106945, 21632981]; benzo[a]pyrene diol epoxide I [PMID 19150397]; bis(2-ethylhexyl) phthalate [PMID 31163220]; caffeine [PMID 35688186]; cisplatin [PMID 27594783]; coumarin [PMID 35688186]; cytarabine [PMID 21198554]; dexamethasone [PMID 28628672]; dicrotophos [PMID 28302478]; enzyme inhibitor [PMID 23301498]; hydrogen peroxide [PMID 21179406]; indometacin [PMID 28628672]; menadione [PMID 20044591]; paracetamol [PMID 22230336]; temozolomide [PMID 31758290].
ANKS1A is in a complex with G3BP1; RORA.